Category: Cutis Laxa, Autosomal Dominant
Organism: Homo sapiens
Source: DisGeNet, disease

Members (3):
- ALDH18A1, ELN, FBLN5